Regulon: LldR regulon
Organism: Rhodococcus erythropolis PR4
Source: RegPrecise 3
Regulator type: Transcription factor
Size: 4 genes in 2 operons
Method: comparative genomics reconstruction; positions are relative to the first gene's start codon
Biological process: Lactate utilization
Effector: L-lactate
Regulator family: GntR/Others
Regulator locus tag: RER_52690
Regulog: LldR - Nocardiaceae

Regulated operons:
Operon lldE-lldF-lldG
  Site: TGTGGTCAGACCACA at -37 (score 6.2)
  lldE (RER_52680): L-lactate dehydrogenase, Fe-S oxidoreductase subunit LldE
  lldF (RER_52670): L-lactate dehydrogenase, Iron-sulfur cluster-binding subunit LldF
  lldG (RER_52660): L-lactate dehydrogenase, subunit LldG
Operon lldR
  Site: TGTGGTCTGACCACA at -76 (score 6.2)
  lldR (RER_52690): Lactate-responsive regulator LldR in Actinobacteria, GntR family
